Left side:
- N-carbamoylglycine [N-carbamoylglycinate]: CHEBI:233552; formula C3H5N2O3, charge -1; SMILES NC(=O)NCC(=O)[O-]
- H2O [water]: CHEBI:15377; formula H2O, charge 0; SMILES O
- 2 x H(+) [hydron]: CHEBI:15378; formula H, charge 1; SMILES [H+]
Right side:
- glycine [glycine zwitterion]: CHEBI:57305; formula C2H5NO2, charge 0; SMILES [NH3+]CC(=O)[O-]
- NH4(+) [ammonium]: CHEBI:28938; formula H4N, charge 1; SMILES [NH4+]
- CO2 [carbon dioxide]: CHEBI:16526; formula CO2, charge 0; SMILES O=C=O
Reaction SMILES (left to right): NC(=O)NCC(=O)[O-].[H]O[H].[H+].[H+]>>[NH3+]CC(=O)[O-].[H][N+]([H])([H])[H].O=C=O
Status: approved, chemically balanced.

Enzymes curated in Swiss-Prot (1 proteins, 1 organisms):
- Geobacillus stearothermophilus (Bacillus stearothermophilus): amaB, N-carbamoyl-L-amino acid amidohydrolase (P37113; physiological direction left-to-right; experimental; PMID:9023955)

Literature: PMID:9023955

These participants make up RHEA:84015: N-carbamoylglycine + H2O + 2 H(+) = glycine + NH4(+) + CO2
Gene Ontology function: GO:0050538 N-carbamoyl-L-amino-acid hydrolase activity
Specific form of: an N-carbamoyl-L-alpha-amino acid + H2O + 2 H(+) = an L-alpha-amino acid + NH4(+) + CO2 (RHEA:17581)
